Organism: Homo sapiens

Regulation collected from pathway and interaction resources:
1. Signalling regulators without a cited paper, each activates [this gene product]: CAMK1, CAMK1D, CAMK1G, CAMK2A, CAMK2B, CAMK2D, CAMK2G, CAMK4, MAPK1, MAPK11, MAPK12, MAPK13, MAPK14, MAPK3, PRKACA+PRKACB+PRKACG, RPS6KA4, RPS6KA5 [KEGG-MEDICUS]; PRKACA, PRKACB, PRKACG, PRKX [Wang]
2. Signalling regulators without a cited paper, each inhibits [this gene product]: GSK3B [Wang]
3. Binding partners, no direction known: CREB3L3 [SPIKE, Wang; PMID 16713569]

Intercellular roles and location: intracellular, transmembrane, transmembrane predicted

Target: CREB3L4
Identifier: Q8TEY5
Protein name: Cyclic AMP-responsive element-binding protein 3-like protein 4